1,6-bis(cyclohexyloximinocarbonyl)hexane
Mus musculus, Comparative Toxicogenomics Database, MeSH C036535

1,6-bis(cyclohexyloximinocarbonyl)hexane results in increased activity of protein:
- Trpc6 (PMID 11179201)

Interactions in context:
- 1,6-bis(cyclohexyloximinocarbonyl)hexane inhibits the reaction [FGF2 protein results in increased phosphorylation of GAP43 protein] (PMID 9852580)
- 1,6-bis(cyclohexyloximinocarbonyl)hexane inhibits the reaction [NCAM1 protein results in increased phosphorylation of GAP43 protein] (PMID 9852580)

Effects on cell and tissue processes:
- 1,6-bis(cyclohexyloximinocarbonyl)hexane results in increased visual behavior, in Eye (PMID 32978469)
